MT2A (Homo sapiens): relations recorded in Comparative Toxicogenomics Database (part 1 of 2)
This database curates links between chemicals and genes. Its gene-to-gene pairs are inferred by rule, often only because both genes are linked to the same chemical, so the cited papers may not show a direct effect.

MT2A catalyses a step that precedes the step catalysed by IL1B [PMID 16402917, 19433272].
MT2A changes the state of A1BG [PMID 20303360, 21328412, 23896426]; A2M [PMID 20303360, 21328412, 22005883, 23896426]; ABLIM1 [PMID 22005883, 28903495]; ACP1 [PMID 22005883, 28903495]; ADCYAP1R1 [PMID 22005883, 28903495]; ADD1 [PMID 22005883, 28903495]; ADGRB2 [PMID 22005883, 28903495]; ADGRL1 [PMID 22005883, 28903495]; AFF4 [PMID 22005883, 28903495]; AFM [PMID 20303360, 21328412, 23896426]; AGPAT5 [PMID 22005883, 28903495]; AGT [PMID 20303360, 21328412, 22005883, 23896426]; AGTPBP1 [PMID 22005883, 28903495]; AKR1C1 [PMID 22005883, 28903495]; AKR1C2 [PMID 22005883, 28903495]; AKT1 [PMID 24680926]; ALB [PMID 17274600, 20303360, 21328412, 22005883, 23896426]; ALCAM [PMID 22005883, 28903495]; AMBP [PMID 20303360, 21328412, 23896426]; AMN1 [PMID 22005883, 28903495]; ANK2 [PMID 22005883, 28903495]; ANK3 [PMID 22005883, 28903495]; ANKRD12 [PMID 22005883, 28903495]; ANXA2 [PMID 22005883, 23896426]; AP2A1 [PMID 22005883, 28903495].
MT2A changes the state of AP2B1 [PMID 22005883, 28903495]; APBA2 [PMID 22005883, 28903495]; APCS [PMID 20303360, 21328412, 22005883, 23896426]; APLP2 [PMID 22005883, 28903495]; APOA1 [PMID 20303360, 21328412, 22005883, 23896426]; APOA2 [PMID 20303360, 21328412, 22005883, 23896426]; APOA4 [PMID 20303360, 21328412, 23896426]; APOB [PMID 20303360, 21328412, 23896426]; APOE [PMID 20303360, 21328412, 23896426]; APP [PMID 12182891, 15993987, 16266835, 20303360, 21328412, 22005883 and 4 more]; ARHGAP1 [PMID 22005883, 28903495]; ARHGEF12 [PMID 22005883, 28903495]; ARL1 [PMID 22005883, 28903495]; ARL5A [PMID 22005883, 28903495]; ARMC8 [PMID 22005883, 28903495]; ATF2 [PMID 22005883, 28903495]; ATP2B4 [PMID 22005883, 28903495]; ATP5F1C [PMID 22005883, 28903495]; ATP5PF [PMID 15949477, 16402917, 19433272]; ATXN2 [PMID 22005883, 28903495]; AUTS2 [PMID 22005883, 28903495]; AZGP1 [PMID 20303360, 21328412, 22005883, 23896426]; B2M [PMID 20303360, 21328412, 22995156, 33857584]; B3GALNT1 [PMID 22005883, 28903495]; BAG6 [PMID 22005883, 28903495].
MT2A changes the state of BBX [PMID 22005883, 28903495]; BCL2 [PMID 16402917, 17136320, 19433272]; BCL2L1 [PMID 10970901, 20303360, 21328412]; BCORL1 [PMID 22005883, 28903495]; BGLAP [PMID 20303360, 21328412, 22005883, 31756223]; BID [PMID 10970901, 16402917, 19433272, 19464277, 20303360, 21328412 and 1 more]; BLOC1S6 [PMID 22005883, 28903495]; BTBD10 [PMID 22005883, 28903495]; BTBD8 [PMID 22005883, 28903495]; C1QB [PMID 20303360, 21328412, 23896426]; C1QC [PMID 20303360, 21328412, 23896426]; C1R [PMID 20303360, 21328412, 23896426]; C1S [PMID 20303360, 21328412, 23896426]; C3 [PMID 20303360, 21328412, 22005883, 23896426]; C4B [PMID 20303360, 21328412, 23896426]; C4BPA [PMID 20303360, 21328412, 23896426]; C5 [PMID 20303360, 21328412, 23896426]; C8G [PMID 20303360, 21328412, 23896426]; CABYR [PMID 22005883, 28903495]; CACHD1 [PMID 22005883, 28903495]; CADM3 [PMID 22005883, 28903495]; CADPS [PMID 22005883, 28903495]; CALML5 [PMID 20303360, 21328412, 22005883, 23896426]; CAMK2D [PMID 22005883, 28903495]; CAMK2G [PMID 22005883, 28903495].
MT2A changes the state of CAMLG [PMID 22005883, 28903495]; CASP12 [PMID 19442655, 20303360, 21328412, 37300854]; CASP14 [PMID 22005883, 23896426]; CASP3 [PMID 16402917, 16785314, 16809017, 19433272, 19442655, 19464277 and 34 more]; CASP7 [PMID 20303360, 21328412, 37300854]; CASP9 [PMID 19442655, 20303360, 21328412, 22005883, 22233731, 29115570]; CBLB [PMID 22005883, 28903495]; CCND1 [PMID 20303360, 21328412, 24015267]; CCNE1 [PMID 20303360, 20839231, 21328412]; CCSER2 [PMID 22005883, 28903495]; CD200 [PMID 22005883, 28903495]; CDC16 [PMID 22005883, 28903495]; CDH1 [PMID 20303360, 21328412]; CDK1 [PMID 20303360, 20839231, 21328412]; CDKN1A [PMID 20303360, 20839231, 21328412]; CEP57 [PMID 22005883, 28903495]; CFB [PMID 20303360, 21328412, 23896426]; CFH [PMID 20303360, 21328412, 23896426]; CFI [PMID 20303360, 21328412, 23896426]; CHD3 [PMID 22005883, 28903495]; CHID1 [PMID 22005883, 28903495]; CHL1 [PMID 22005883, 28903495]; CHMP3 [PMID 22005883, 28903495]; CHST11 [PMID 22005883, 28903495]; CLASP2 [PMID 22005883, 28903495].
MT2A changes the state of CLIP2 [PMID 22005883, 28903495]; CLSTN1 [PMID 22005883, 28903495]; CLTA [PMID 22005883, 28903495]; CLU [PMID 20303360, 21328412, 23896426]; CMC2 [PMID 22005883, 28903495]; COA8 [PMID 22005883, 28903495]; COX20 [PMID 22005883, 28903495]; CP [PMID 15703452, 20303360, 21328412, 22005883, 23896426]; CRACD [PMID 22005883, 28903495]; CRELD1 [PMID 22005883, 28903495]; CSTA [PMID 22005883, 23896426]; CTNND1 [PMID 22005883, 28903495]; CXCL12 [PMID 20303360, 21328412, 24015267]; DAAM1 [PMID 22005883, 28903495]; DAPK1 [PMID 22005883, 28903495]; DCD [PMID 20303360, 21328412, 22005883, 23896426]; DENND5A [PMID 22005883, 28903495]; DERL1 [PMID 22005883, 28903495]; DGUOK [PMID 22005883, 28903495]; DMAC2 [PMID 22005883, 28903495]; DMD [PMID 22005883, 28903495]; DMTN [PMID 22005883, 28903495]; DNAAF9 [PMID 22005883, 28903495]; DSG1 [PMID 20303360, 21328412, 22005883, 23896426]; DSP [PMID 20303360, 21328412, 22005883, 23896426].
MT2A changes the state of DST [PMID 22005883, 28903495]; EBF3 [PMID 22005883, 28903495]; EEF1D [PMID 22005883, 28903495]; EGFR [PMID 20303360, 21328412, 31468104]; EGLN1 [PMID 16649251, 21328412, 22005883, 28903495]; EHBP1 [PMID 22005883, 28903495]; ELAVL2 [PMID 22005883, 28903495]; ELOC [PMID 22005883, 28903495]; EPAS1 [PMID 20303360, 21328412, 35504338]; EPB41 [PMID 22005883, 28903495]; EPB41L3 [PMID 22005883, 28903495]; EPO [PMID 10866824, 20303360, 21328412]; EPS15L1 [PMID 22005883, 28903495]; ESR1 [PMID 10770491, 11751618, 20303360, 21328412, 21829690, 24015267]; EXOC7 [PMID 22005883, 28903495]; F11 [PMID 20303360, 21328412, 23896426]; F12 [PMID 20303360, 21328412, 23896426]; F2 [PMID 20303360, 21328412, 22005883, 23896426]; F5 [PMID 20303360, 21328412, 23896426]; FABP5 [PMID 22005883, 23896426]; FAM131A [PMID 22005883, 28903495]; FAM171B [PMID 22005883, 28903495]; FAS [PMID 16039944, 22233731]; FCHSD2 [PMID 22005883, 28903495]; FCN3 [PMID 20303360, 21328412, 23896426].
MT2A changes the state of FEN1 [PMID 20622253, 21328412]; FER [PMID 22005883, 28903495]; FGFR1OP2 [PMID 22005883, 28903495]; FHL1 [PMID 22005883, 28903495]; FHOD3 [PMID 22005883, 28903495]; FLNA [PMID 22005883, 28903495]; FLOT2 [PMID 22005883, 28903495]; FLVCR1 [PMID 22005883, 28903495]; FN1 [PMID 20303360, 21328412, 23896426]; FNBP1L [PMID 22005883, 28903495]; FNTA [PMID 22005883, 28903495]; FOS [PMID 20303360, 21328412, 24015267]; FTH1 [PMID 17070541, 21328412]; FTL [PMID 12644586, 16790936, 20303360, 21328412]; FTMT [PMID 12644586, 21328412]; FXN [PMID 16911956, 21328412]; G3BP2 [PMID 22005883, 28903495]; GAPDH [PMID 22005883, 23896426]; GC [PMID 20303360, 21328412, 22005883, 23896426]; GMFB [PMID 22005883, 28903495]; GNAS [PMID 22005883, 28903495]; GOLGA4 [PMID 22005883, 28903495]; GPM6B [PMID 22005883, 28903495]; GRIA1 [PMID 22005883, 28903495]; GSK3B [PMID 22005883, 28903495].
MT2A changes the state of GSN [PMID 20303360, 21328412, 23896426]; GSTA4 [PMID 22005883, 28903495]; HBA1 [PMID 20303360, 21328412, 23896426]; HBA2 [PMID 20303360, 21328412, 23896426]; HBB [PMID 20303360, 21328412, 22005883, 23896426]; HDAC8 [PMID 16681389, 21328412]; HGSNAT [PMID 22005883, 28903495]; HIF1A [PMID 10866824, 20303360, 21328412, 35504338]; HIKESHI [PMID 22005883, 28903495]; HMGCS1 [PMID 22005883, 28903495]; HMOX1 [PMID 17244614, 20303360, 21328412, 22233731]; HNRNPC [PMID 22005883, 28903495]; HNRNPD [PMID 22005883, 28903495]; HNRNPM [PMID 22005883, 28903495]; HNRNPR [PMID 22005883, 28903495]; HP [PMID 20303360, 21328412, 22005883, 23896426]; HPR [PMID 20303360, 21328412, 23896426]; HPX [PMID 20303360, 21328412, 22005883, 23896426]; HRAS [PMID 22005883, 28903495]; HRG [PMID 20303360, 21328412, 22005883, 23896426]; HRNR [PMID 20303360, 21328412, 22005883, 23896426]; HSF1 [PMID 16460681, 17244614, 20303360, 21328412, 22233731]; HSPA1A [PMID 16460681, 17244614, 20303360, 21328412, 22233731]; HSPH1 [PMID 22005883, 28903495]; IARS1 [PMID 22005883, 28903495].
MT2A changes the state of IDI1 [PMID 22005883, 28903495]; IFNG [PMID 15799959, 21328412]; IGF1 [PMID 9648927, 20303360, 21328412]; IGF1R [PMID 9648927, 20303360, 21328412]; IGF2 [PMID 9648927, 20303360, 21328412]; IGF2BP2 [PMID 22005883, 28903495]; IGFALS [PMID 20303360, 21328412, 23896426]; IGH [PMID 20303360, 21328412, 22005883, 23896426]; IGHA1 [PMID 20303360, 21328412, 22005883, 23896426]; IGHG1 [PMID 20303360, 21328412, 23896426]; IGHG4 [PMID 20303360, 21328412, 22005883, 23896426]; IGHM [PMID 20303360, 21328412, 22005883, 23896426]; IGK [PMID 20303360, 21328412, 23896426]; IGKV3-20 [PMID 20303360, 21328412, 22005883, 23896426]; IGKV3D-15 [PMID 20303360, 21328412, 22005883, 23896426]; IGL [PMID 20303360, 21328412, 23896426]; IGLV3-21 [PMID 20303360, 21328412, 23896426]; IL10 [PMID 20303360, 21328412, 36094808]; IL18 [PMID 20303360, 21328412, 34510229]; IL1B [PMID 20303360, 20600710, 21328412, 22233731, 34510229]; IL2 [PMID 16402917, 19433272, 20303360, 21328412, 22429591, 36094808]; IL4 [PMID 20303360, 21328412, 36094808]; IL6 [PMID 20303360, 21172416, 21328412]; INIP [PMID 22005883, 28903495]; INPP4A [PMID 22005883, 28903495].
MT2A changes the state of INS [PMID 20303360, 21328412, 31555879]; ISCU [PMID 22005883, 28903495]; ITIH1 [PMID 20303360, 21328412, 23896426]; ITIH2 [PMID 20303360, 21328412, 23896426]; ITIH4 [PMID 20303360, 21328412, 22005883, 23896426]; JCHAIN [PMID 20303360, 21328412, 22005883, 23896426]; JUN [PMID 20303360, 21328412, 24015267]; JUP [PMID 20303360, 21328412, 22005883, 23896426]; KDM1A [PMID 22005883, 28903495]; KHDRBS3 [PMID 22005883, 28903495]; KIAA1191 [PMID 22005883, 28903495]; KIDINS220 [PMID 22005883, 28903495]; KIF21A [PMID 22005883, 28903495]; KIF2A [PMID 22005883, 28903495]; KIF5C [PMID 22005883, 28903495]; KLKB1 [PMID 20303360, 21328412, 23896426]; KMT2E [PMID 22005883, 28903495]; KMT5B [PMID 22005883, 28903495]; KNG1 [PMID 20303360, 21328412, 22005883, 23896426]; KRT1 [PMID 20303360, 21328412, 22005883, 23896426]; KRT10 [PMID 20303360, 21328412, 22005883, 23896426]; KRT14 [PMID 20303360, 21328412, 22005883, 23896426]; KRT15 [PMID 22005883, 23896426]; KRT16 [PMID 20303360, 21328412, 22005883, 23896426]; KRT17 [PMID 20303360, 21328412, 22005883, 23896426].
MT2A changes the state of KRT2 [PMID 20303360, 21328412, 22005883, 23896426]; KRT5 [PMID 20303360, 21328412, 22005883, 23896426]; KRT6A [PMID 20303360, 21328412, 23896426]; KRT6B [PMID 20303360, 21328412, 22005883, 23896426]; KRT6C [PMID 20303360, 21328412, 22005883, 23896426]; KRT78 [PMID 20303360, 21328412, 23896426]; KRT9 [PMID 20303360, 21328412, 22005883, 23896426]; KYAT3 [PMID 22005883, 28903495]; LBP [PMID 20303360, 21328412, 23896426]; LCORL [PMID 22005883, 28903495]; LHPP [PMID 22005883, 28903495]; LIFR [PMID 22005883, 28903495]; LIMCH1 [PMID 22005883, 28903495]; LRG1 [PMID 20303360, 21328412, 23896426]; LRRC27 [PMID 22005883, 28903495]; LRRFIP2 [PMID 22005883, 28903495]; LRRN3 [PMID 22005883, 28903495]; LSS [PMID 22005883, 28903495]; MACIR [PMID 22005883, 28903495]; MAGI1 [PMID 22005883, 28903495]; MAP4 [PMID 22005883, 28903495]; MAP4K4 [PMID 22005883, 28903495]; MAPK1 [PMID 14975756, 22613215]; MAPK3 [PMID 14975756, 22613215]; MARCHF7 [PMID 22005883, 28903495].
MT2A changes the state of MARK3 [PMID 22005883, 28903495]; MARK4 [PMID 22005883, 28903495]; MAST1 [PMID 22005883, 28903495]; MATR3 [PMID 22005883, 28903495]; MAZ [PMID 22005883, 28903495]; MECP2 [PMID 22005883, 28903495]; MED10 [PMID 22005883, 28903495]; MED31 [PMID 22005883, 28903495]; MEGF8 [PMID 22005883, 28903495]; METTL26 [PMID 22005883, 28903495]; METTL5 [PMID 22005883, 28903495]; MFF [PMID 22005883, 28903495]; MIR9-1HG [PMID 22005883, 28903495]; MLH1 [PMID 22005883, 28903495]; MME [PMID 22005883, 22233731, 25673500]; MMP2 [PMID 11929863, 16402917, 17561096, 19433272, 20303360, 21328412 and 1 more]; MMP24 [PMID 22005883, 28903495]; MMP9 [PMID 20049202, 20303360, 21328412, 22626610, 33422613]; MOB4 [PMID 22005883, 28903495]; MRPS11 [PMID 22005883, 28903495]; MRPS18C [PMID 22005883, 28903495]; MSI1 [PMID 22005883, 28903495]; MSL1 [PMID 22005883, 28903495]; MST1 [PMID 20303360, 21328412, 23896426]; MT1A [PMID 8924612, 20303360, 20329713, 21328412, 22242602].
MT2A changes the state of MT3 [PMID 11087412, 11994011, 12220637, 15461142, 15698955, 15755312 and 4 more]; MTA1 [PMID 22005883, 28903495]; MTDH [PMID 22005883, 28903495]; MTF1 [PMID 20303360, 21328412, 22057392, 28507149]; MTIF3 [PMID 22005883, 28903495]; MXRA7 [PMID 22005883, 28903495]; MYC [PMID 20303360, 21328412, 24015267]; MYL6 [PMID 22005883, 28903495]; NAT1 [PMID 20591428, 22233731]; NCDN [PMID 22005883, 28903495]; NCKAP1 [PMID 22005883, 28903495]; NCOA1 [PMID 22005883, 28903495]; NEDD4L [PMID 22005883, 28903495]; NEIL1 [PMID 20622253, 21328412]; NEIL2 [PMID 20622253, 21328412]; NENF [PMID 22005883, 28903495]; NEO1 [PMID 22005883, 28903495]; NEPRO [PMID 22005883, 28903495]; NLGN2 [PMID 22005883, 28903495]; NLGN3 [PMID 22005883, 28903495]; NOVA1 [PMID 22005883, 28903495]; NPR2 [PMID 22005883, 28903495]; NR3C1 [PMID 2298732, 20303360, 21328412]; NRCAM [PMID 22005883, 28903495]; NREP [PMID 22005883, 28903495].
MT2A changes the state of NRXN1 [PMID 22005883, 28903495]; NRXN2 [PMID 22005883, 28903495]; NRXN3 [PMID 22005883, 28903495]; NT5C2 [PMID 22005883, 28903495]; NTRK2 [PMID 22005883, 28903495]; OCRL [PMID 22005883, 28903495]; OGG1 [PMID 15760895, 20303360, 21328412]; OLA1 [PMID 22005883, 28903495]; ORC4 [PMID 22005883, 28903495]; ORM1 [PMID 20303360, 21328412, 22005883, 23896426]; ORM2 [PMID 20303360, 21328412, 22005883, 23896426]; OS9 [PMID 22005883, 28903495]; OSBPL9 [PMID 22005883, 28903495]; OXR1 [PMID 22005883, 28903495]; PAFAH1B1 [PMID 22005883, 28903495]; PAPOLA [PMID 22005883, 28903495]; PAQR3 [PMID 22005883, 28903495]; PARK7 [PMID 22233731, 23792957]; PARP1 [PMID 16402917, 16785314, 19433269, 19433272, 20303360, 21328412 and 12 more]; PCM1 [PMID 22005883, 28903495]; PDCD4 [PMID 22005883, 28903495]; PDE9A [PMID 22005883, 28903495]; PI4KB [PMID 22005883, 28903495]; PIGX [PMID 22005883, 28903495]; PIP [PMID 20303360, 21328412, 22005883, 23896426].
MT2A changes the state of PITHD1 [PMID 22005883, 28903495]; PKIA [PMID 22005883, 28903495]; PLGRKT [PMID 22005883, 28903495]; PLXNB2 [PMID 22005883, 28903495]; PNISR [PMID 22005883, 28903495]; POLB [PMID 20622253, 21328412]; POLDIP3 [PMID 22005883, 28903495]; PON1 [PMID 20303360, 21328412, 23896426]; POSTN [PMID 22005883, 28903495]; PPBP [PMID 20303360, 21328412, 23896426]; PPP2R3C [PMID 22005883, 28903495]; PPP2R5C [PMID 22005883, 28903495]; PPP6C [PMID 22005883, 28903495]; PREPL [PMID 22005883, 28903495]; PRL [PMID 22005883, 32004626]; PRMT9 [PMID 22005883, 28903495]; PRNP [PMID 16402917, 19433272, 19697239]; PSMA5 [PMID 22005883, 28903495]; PSMB7 [PMID 22005883, 28903495]; PSMD13 [PMID 22005883, 28903495]; PTK2 [PMID 14975756, 15254339, 16124896, 16402917, 16478757, 16635015 and 31 more]; PTPMT1 [PMID 22005883, 28903495]; PTPRF [PMID 22005883, 28903495]; PTS [PMID 22005883, 28903495]; PUF60 [PMID 22005883, 28903495].
MT2A changes the state of PZP [PMID 20303360, 21328412, 22005883, 23896426]; R3HDM2 [PMID 22005883, 28903495]; RAB1A [PMID 22005883, 28903495]; RAB30 [PMID 22005883, 28903495]; RAB3GAP1 [PMID 22005883, 28903495]; RAD23B [PMID 22005883, 28903495]; RALGDS [PMID 22005883, 28903495]; RALGPS1 [PMID 22005883, 28903495]; RAN [PMID 22005883, 28903495]; RAP1B [PMID 22005883, 28903495]; RBM12 [PMID 22005883, 28903495]; RBM26 [PMID 22005883, 28903495]; RBM5 [PMID 22005883, 28903495]; RBM6 [PMID 22005883, 28903495]; RFX3 [PMID 22005883, 28903495]; RLIG1 [PMID 22005883, 28903495]; RNF146 [PMID 22005883, 28903495]; RNF38 [PMID 22005883, 28903495]; RNMT [PMID 22005883, 28903495]; RPRD2 [PMID 22005883, 28903495]; RPS6KA2 [PMID 22005883, 28903495]; RPS6KL1 [PMID 22005883, 28903495]; RSPRY1 [PMID 22005883, 28903495]; RTN4 [PMID 22005883, 28903495]; RUFY1 [PMID 22005883, 28903495].
MT2A changes the state of RUNX1T1 [PMID 22005883, 28903495]; S100A7 [PMID 20303360, 21328412, 23896426]; S100A9 [PMID 22005883, 23896426]; S100B [PMID 22233731, 30076900]; SAP30BP [PMID 22005883, 28903495]; SAT2 [PMID 22005883, 28903495]; SBF1 [PMID 22005883, 28903495]; SCG3 [PMID 22005883, 28903495]; SDHC [PMID 22005883, 28903495]; SEC31A [PMID 22005883, 28903495]; SELENOP [PMID 16451871, 20303360, 21328412, 22005883, 22233731, 23896426]; SEMA6A [PMID 22005883, 28903495]; SERPINA1 [PMID 20303360, 21328412, 22005883, 23896426]; SERPINA3 [PMID 20303360, 21328412, 22005883, 23896426]; SERPINA4 [PMID 20303360, 21328412, 23896426]; SERPINA5 [PMID 20303360, 21328412, 23896426]; SERPINB3 [PMID 22005883, 23896426]; SERPIND1 [PMID 20303360, 21328412, 23896426]; SERPINE1 [PMID 20303360, 21328412, 33952801]; SERPING1 [PMID 20303360, 21328412, 23896426]; SEZ6L [PMID 22005883, 28903495]; SFXN1 [PMID 22005883, 28903495]; SH3KBP1 [PMID 22005883, 28903495]; SHC3 [PMID 22005883, 28903495]; SHKBP1 [PMID 22005883, 28903495].
MT2A changes the state of SKA2 [PMID 22005883, 28903495]; SLC22A4 [PMID 22233731, 25490951]; SLC40A1 [PMID 20655381, 21328412]; SLC5A1 [PMID 20073493, 20303360, 21328412]; SLC6A4 [PMID 16272152, 20303360, 21328412]; SMIM7 [PMID 22005883, 28903495]; SMPD4 [PMID 22005883, 28903495]; SMR3B [PMID 22005883, 23896426]; SNAP25 [PMID 22005883, 28903495]; SNRPA1 [PMID 22005883, 28903495]; SNW1 [PMID 22005883, 28903495]; SOD1 [PMID 16440303, 20303360, 21328412]; SP1 [PMID 15760895, 20073493, 20303360, 21328412, 24015267]; SPATS2L [PMID 22005883, 28903495]; SPTAN1 [PMID 22005883, 28903495]; SQSTM1 [PMID 22005883, 28903495]; SRC [PMID 20303360, 21328412, 31468104]; SS18L1 [PMID 22005883, 28903495]; ST8SIA2 [PMID 22005883, 28903495]; STARD3NL [PMID 22005883, 28903495]; STAU2 [PMID 22005883, 28903495]; SYNE2 [PMID 22005883, 28903495]; TAC1 [PMID 22005883, 28903495]; TACC2 [PMID 22005883, 28903495]; TAF2 [PMID 22005883, 28903495].
MT2A changes the state of TAGLN3 [PMID 22005883, 28903495]; TBC1D7 [PMID 22005883, 28903495]; TCF12 [PMID 22005883, 28903495]; TCP1 [PMID 22005883, 28903495]; TERF1 [PMID 22005883, 28903495]; TF [PMID 2039817, 8782865, 10798623, 11193083, 15214510, 15703452 and 15 more]; TIA1 [PMID 22005883, 28903495]; TM7SF3 [PMID 22005883, 28903495]; TM9SF3 [PMID 22005883, 28903495]; TMEM14A [PMID 22005883, 28903495]; TMEM263 [PMID 22005883, 28903495]; TMEM9B [PMID 22005883, 28903495]; TMOD2 [PMID 22005883, 28903495]; TNF [PMID 20105457, 20303360, 20600710, 21328412, 22233731, 34510229 and 1 more]; TNK2 [PMID 22005883, 28903495]; TP53 [PMID 10531375, 16402917, 17136320, 19433272, 20303360, 21328412 and 2 more]; TPD52L2 [PMID 22005883, 28903495]; TRAK2 [PMID 22005883, 28903495]; TRAPPC12 [PMID 22005883, 28903495]; TRIM16 [PMID 22005883, 28903495]; TSC2 [PMID 22005883, 28903495]; TSG101 [PMID 22005883, 28903495]; TSPAN5 [PMID 22005883, 28903495]; TTL [PMID 22005883, 28903495]; TTR [PMID 20303360, 21328412, 23896426].